Cell wall polysaccharide biosynthesis in Mycobacterium bovis (strain ATCC BAA-935 / AF2122/97)

Class: Cell wall biogenesis

Member: Arabinogalactan biosynthesis recruiting protein Mb3818, gene BQ2027_MB3818, UniProt P64293
  Location: Cell inner membrane; Multi-pass membrane protein
  Function: Required for arabinosylation of arabinogalactan (AG), an essential component of the mycobacterial cell wall. Probably acts as an anchor protein recruiting AftA, the first arabinosyl transferase involved in AG biosynthesis.
  Evidence for the pathway: by similarity
Member: Galactan 5-O-arabinofuranosyltransferase, gene aftA (BQ2027_MB3821), UniProt Q7TVN5, EC 2.4.2.46
  Adds an alpha-D-arabinofuranosyl group from trans,octacis-decaprenylphospho-beta-D-arabinofuranose at the 5-O-position of the eighth, tenth and twelfth galactofuranose unit of the galactofuranan chain of [beta-D-galactofuranosyl-(1->5)-beta-D-galactofuranosyl-(1->6)]14-beta-D-galactofuranosyl-(1->5)-beta-D-galactofuranosyl-(1->4)-alpha-L-rhamnopyranosyl-(1->3)-N-acetyl-alpha-D-glucosaminyl-diphospho-trans,octacis-decaprenol.
  Location: Cell membrane; Multi-pass membrane protein
  Function: Involved in the biosynthesis of the arabinogalactan (AG) region of the mycolylarabinogalactan-peptidoglycan (mAGP) complex, an essential component of the mycobacterial cell wall. Catalyzes the addition of the first key arabinofuranosyl (Araf) residue from the sugar donor decaprenyl-phospho-arabinose (DPA) on the C-5 of a 6-linked galactofuranosyl (Galf) of the galactan domain, thus 'priming' the galactan for further elaboration by other arabinofuranosyltransferases.
  Evidence for the pathway: by similarity
Member: Decaprenylphosphoryl-2-keto-beta-D-erythro-pentose reductase, gene dprE2 (BQ2027_MB3820), UniProt P66784, EC 1.1.1.333
  trans,octa-cis-decaprenylphospho-beta-D-arabinofuranose + NAD(+) = trans,octa-cis-decaprenylphospho-beta-D-erythro-pentofuranosid-2-ulose + NADH + H(+) [RHEA:33895]
  Location: Periplasm
  Evidence for the pathway: by similarity
